Pathway figure: Lithium-mediated suppression of neuroinflammation
Paper: Lithium ameliorates lipopolysaccharide-induced microglial activation via inhibition of toll-like receptor 4 expression by activating the PI3K/Akt/FoxO1 pathway. Hongquan Dong, et al. J Neuroinflammation. 2014;11:140. PMC4149204, F8
Automatic matches of the figure's words to Homo sapiens gene names (unchecked): PIK3R6, IL6, PIK3CB, AKT1, TNF, AKT3, IRF6, AKT2, PIK3CG, PIK3R3, FOXO1, PIK3CD, TLR4, PIK3R5, PIK3CA, PIK3R4

Caption: Schematic illustration of lithium-mediated suppression of neuroinflammation. FoxO1 maintains lipopolysaccharide (LPS)-triggered TLR4-mediated inflammation signaling. LPS inactivates microglial FoxO1 by inducing PI3K/Akt signaling, which triggers the phosphorylation and nuclear exclusion of FoxO1. The TLR4-PI3K/Akt-FoxO1 axis provides a self-limiting mechanism by which macrophages avoid inappropriate overactivation of inflammation after initiation of the inflammatory response. Lithium, an activator of PI3K/Akt signaling, enhances the self-limiting mechanism and inhibits the activation of microglia. TLR4, toll-like receptor 4; ➞, lead to/activate; ⊣, inhibit.
